Il33 (MGI:MGI:1924375)
Organism: Mus musculus
Type: Gene Ontology causal activity model

Annotated activities:
- Il33 has cytokine activity; input Il1rl1 [PMID 17623648]
- Il33 acts causally upstream of or within extrinsic apoptotic signaling pathway [PMID 22660580]
- Il33 acts causally upstream of or within positive regulation of gene expression (input Il13) [PMID 19666510]
- Il33 acts causally upstream of or within positive regulation of type 2 immune response [PMID 23630360]
- Il33 acts causally upstream of or within defense response to virus (occurs in liver) [PMID 23630360]
- Il33 acts causally upstream of or within positive regulation of gene expression (input Gata3) [PMID 19666510]
- Il33 acts causally upstream of or within positive regulation of proteasomal ubiquitin-dependent protein catabolic process [PMID 22660580]
Other statements:
- Il33 (located in nucleus) [PMID 12819012]